Automatic matches of the figure's words to Homo sapiens gene names (unchecked): CXCL10, CXCL3, CXCL9, PPBP, CXCL6, TNF, CXCL8, IL1A, CXCL2, CXCL12, CXCL14, PF4, IL1B, CXCL1, CXCL11, CXCL5, CXCL13, NFKB1, NFKB2, RELA, GPR162, REL, RELB

Caption: Pathogenesis of the inflammatory response. Two major pathways that mediate the inflammatory response are indicated. One pathway leads to the generation of prostaglandins and is catalyzed by cyclo-oxygenase 2 whereas the other pathway is mediated by activation of NF-κB.
Paper: Regulation of NF-κB by the HTLV-1 Tax Protein. Xiao Hua Li, et al. Gene Expr. 1999;7(4-5-6):233-245. PMC6174672, F2
Pathway figure: Pathogenesis of the inflammatory response
